Escherichia coli K-12 MG1655: enzymatic reactions outside pathways, EC 2.9

Source: EcoCyc

Reactions:
- selenophosphate + a 5-methylaminomethyl-2-thiouridine in tRNA + geranyl diphosphate + H2O => tRNA containing 5-methylaminomethyl-2-selenouridine + (2E)-3,7-dimethylocta-2,6-diene-1-thiol + diphosphate + phosphate (EC 2.9.1.3; RXN0-2281)
   enzyme: tRNA 2-selenouridine synthase, encoded by selU (b0503); evidence: experimental, PMID 14594807. Note: The fate of the phosphate and sulfur moieties in this reaction is so far unknown [PMID 14594807].
